# Ethanolamine ammonia-lyase heavy chain (eutB, b2441, UniProt P0AEJ6); also called Ethanolamine ammonia-lyase large subunit

Organism: Escherichia coli K-12 MG1655
EC: 4.3.1.7
General function: Involved in catalytic activity
Specific function: Ethanolamine = acetaldehyde + NH(3)

## Reactions
Ethanolamine <=> Acetaldehyde + Ammonia (R00749; PMID 22102590)
Ethanolamine => Acetaldehyde + Ammonia (PMID 22102590)

## Metabolites
Acetaldehyde; Ammonia; Ammonium; Ethanolamine

## Gene Ontology
Function: ammonia-lyase activity; carbon-nitrogen lyase activity; catalytic activity; ethanolamine ammonia-lyase activity; lyase activity
Process: cellular amino acid and derivative metabolic process; cellular amino acid metabolic process; cellular metabolic process; metabolic process

## References
PMID 9278503, PMID 2197274, PMID 16738553, PMID 9205837